Caption: The topological characteristics of phenylpropanoid and flavonoid pathways. Graphs were generated from Metabolomics Pathway Analysis using MetPA. (A) Phenylpropanoid pathway map displaying some of the OPLS-DA selected metabolites, altered in response to C. sublineolum infection. (B) Flavonoid pathway map showing OPLS-DA selected metabolites altered during sorghum responses to C. sublineolum infection. (*) indicate overlapping points where metabolic pathways interconnect. Due to the limitation of the MetPA tool (considering the database used and search algorithm) not all metabolites that were chemometrically extracted (Table ) could be mapped in the constructed pathway graphs.
Paper: Metabolomic Analysis of Defense-Related Reprogramming in Sorghum bicolor in Response to Colletotrichum sublineolum Infection Reveals a Functional Metabolic Web of Phenylpropanoid and Flavonoid Pathways. Fidele Tugizimana, et al. Front Plant Sci. 2018;9:1840. PMC6328496, F5
Pathway figure: The topological characteristics of phenylpropanoid and flavonoid pathways
